Putrescine biosynthesis via agmatine pathway in Salmonella schwarzengrund (strain CVM19633)

Class: Amine and polyamine biosynthesis

Sub-pathway: putrescine from agmatine
Step 1 of 1: Agmatinase, gene speB (SeSA_A3258), UniProt B4TV53, EC 3.5.3.11
  agmatine + H2O = urea + putrescine [RHEA:13929]
  Cofactors: Mn(2+)
  Function: Catalyzes the formation of putrescine from agmatine.
  Evidence for the pathway: by sequence model
